Menaquinone biosynthesis in Homo sapiens (Human)

Class: Quinol/quinone metabolism

Member: UbiA prenyltransferase domain-containing protein 1, gene UBIAD1, UniProt Q9Y5Z9, EC 2.5.1.-, 2.5.1.39
  menadiol + (2E,6E,10E)-geranylgeranyl diphosphate => menaquinol-4 + diphosphate [RHEA:74083] PMID:20953171
  all-trans-decaprenyl diphosphate + 4-hydroxybenzoate => 4-hydroxy-3-(all-trans-decaprenyl)benzoate + diphosphate [RHEA:44564] PMID:23374346
  Location: Endoplasmic reticulum membrane; Multi-pass membrane protein. Golgi apparatus membrane; Multi-pass membrane protein. Mitochondrion membrane; Multi-pass membrane protein. Cytoplasm. Nucleus
  Evidence for the pathway: experimental (PMID:20953171)
